Nonoxynol 9 (USP)
KEGG drug D06490
Also called: Nonoxynol 4 (USAN); Nonoxynol 15 (USAN); Nonoxynol 30 (USAN); p-Nonylphenyl polyethylene glycol ether; Nonoxynol 10; Delfen (TN)

[Properties]
  Formula: C15H24O(C2H4O)n

[Efficacy]
  Contraceptive, Spermaticide, Pharmaceutic aid (wetting, solubilizing, surfactant)

[Comment]
  Nonoxynol 9 (n = approximately 9)
  Nonoxynol 4 (n = approximately 4)
  Nonoxynol 10 (n = approximately 10)
  Nonoxynol 15 (n = approximately 15)
  Nonoxynol 30 (n = approximately 30)

[Cross-references]
  CAS: 26027-38-3
  PubChem: 47208146
  LigandBox: D06490
  NIKKAJI: J62.952I
